Caption: A, PD-L1 expressed on tumor cells binds to PD-1 on T-cells recruiting a phosphatase, SHP-2, which blocks the PI3K pathway and leads to down-regulation of T-cell survival proteins, including IFN-γ, BCL-XL and IL-2, resulting in T-cell anergy or “exhaustion”, thereby “braking” the T-cell immune response. B, The anti-PD-1 antibodies block the PD-1 pathway “release the brake” preventing suppression of the anti-tumor response.
Paper: Magic year for multiple myeloma therapeutics: Key takeaways from the ASH 2015 annual meeting. Kejie Zhang, et al. Oncotarget. 2017 Feb 7;8(6):10748-10759. PMC5354697, F3
Pathway figure: Magic year for multiple myeloma therapeutics: Key takeaways from the ASH 2015 annual meeting
